Subunit: NPFF
Organism: Homo sapiens

Complexes listed under this subunit:
- NPFF [Guide2Pharma; PMID 12421602, 11325787, 17011599, 12242085]